Organism: Homo sapiens

Regulation collected from pathway and interaction resources:
1. FOXP3 (Forkhead box protein P3) regulates transcription of [this gene product] [HTRIdb; PMID 20554955]
2. Binding partners, no direction known: PTOV1 [HPRD, SPIKE; PMID 16169070]; UBA1 [HPRD, SPIKE; PMID 16169070, 16713569]

Intercellular roles and location: intracellular, transmembrane

Target: TMCC2
Identifier: O75069
Protein name: Transmembrane and coiled-coil domains protein 2